Organism: Homo sapiens

Regulation collected from pathway and interaction resources:
1. Binding partners, no direction known: GMCL1 [HINT, HuRI, IntAct; PMID 33961781, 31515488, 32296183]

Intercellular roles and location: intracellular

Target: XAGE3
Identifier: Q8WTP9
Protein name: X antigen family member 3